tri-methyl behenic acid (cpd16043) in ModelSEED biochemistry

formula C25H49O2, charge -1, mass 381.0

BiGG tmbhn

Formed in:
- 2 NADPH + 3 H+ + D-methylmalonyl-CoA + di-methyl arachic acid <=> H2O + 2 NADP + CoA + CO2 + tri-methyl behenic acid (rxn10754)
Consumed in:
- 2 NADPH + 3 H+ + D-methylmalonyl-CoA + tri-methyl behenic acid <=> H2O + 2 NADP + CoA + CO2 + tri-methyl lignoceric acid (rxn10766)
- 2 NADPH + 3 H+ + D-methylmalonyl-CoA + tri-methyl behenic acid <=> H2O + 2 NADP + CoA + CO2 + tetra-methyl-lignoceric-acid (rxn13473)